Organism: Escherichia coli K-12 MG1655
Source: ECMDB

Reactions of these enzymes among the pathway's metabolites:
1. L-Lysine => Cadaverine + Carbon dioxide (PMID 22102590); enzyme: Lysine decarboxylase, constitutive (ldcC), Lysine decarboxylase, inducible (cadA)
2. L-Lysine => Cadaverine (PW_R002535); enzyme: Lysine decarboxylase, inducible (cadA)

Proteins:
Lysine decarboxylase, constitutive (ldcC, b0186, P52095); Lysine decarboxylase, inducible (cadA, b4131, P0A9H3); Probable cadaverine/lysine antiporter (cadB, b4132, P0AAE8)

Metabolites:
Cadaverine; Carbon dioxide; Hydrogen ion; L-Lysine

Pathway: Lysine Degradation I (PW000772)